# WNT1 (Wnt family member 1)

Organism: Homo sapiens
Source: CollecTRI2
Regulator class: other regulator or complex
Content: signed links from curated resources and from text mining of abstracts (ExTRI2); counts in brackets are statements of an increase or a decrease

Activated targets (2):
- EN1 (engrailed homeobox 1): GOA; PMID 8848044
- PITX3 (paired like homeodomain 3): GOA; PMID 19951692

Targets with no sign in the literature, given a positive sign by the database's default rules (3):
- FGF20 (fibroblast growth factor 20): GOA; PMID 26049140
- LEF1 (lymphoid enhancer binding factor 1): GOA; PMID 26049140
- LMX1A (LIM homeobox transcription factor 1 alpha): GOA; PMID 26049140
